Ortholog: ferric hydroxamate transport system ATP-binding protein
KEGG ortholog K10829
Symbol: fhuC
EC: 7.2.2.16

Pathways:
  ABC transporters (map02010)

Functional classification:
  KEGG Orthology (KO) > Brite Hierarchies > Protein families: signaling and cellular processes > Transporters
  Enzymes > 7. Translocases > 7.2  Catalysing the translocation of inorganic cations > 7.2.2  Linked to the hydrolysis of a nucleoside triphosphate > 7.2.2.16  ABC-type ferric hydroxamate transporter
  Transporters > ABC transporters, prokaryotic type > Metallic cation, iron-siderophore and vitamin B12 transporters > Ferric hydroxamate transporter

Genes in model organisms:
  Escherichia coli K-12 MG1655: fhuC

Cross-references:
  COG: COG1120
  GO: 0015625
  TC: 3.A.1.14.3 3.A.1.14.12

References:
  Coulton JW et al. fhuC and fhuD genes for iron (III)-ferrichrome transport into Escherichia coli K-12. J Bacteriol 169:3844-9 (1987) PMID:3301821
